Curated chemical-gene interactions, Comparative Toxicogenomics Database
Organism: Neogale vison

The compound binds to protein:
- CHRM1 (PMID 18295336)

Interactions in context:
- Mercuric Chloride inhibits the reaction [the compound binds to CHRM1 protein] (PMID 18295336)
- Methylmercury Compounds inhibits the reaction [the compound binds to CHRM1 protein] (PMID 18295336)
- Methylmercury Compounds promotes the reaction [the compound binds to CHRM1 protein] (PMID 18295336)

Compound: Pirenzepine (MeSH D010890)
